MNXR195808: R05089

Reaction: Iridotrial (MNXM1371973) = cis-trans-Iridodial (MNXM735329)
Not balanced or not checked.
Compounds:
- Iridotrial (MNXM1371973; seedM:cpd03617), C10H14O3, charge 0, SMILES C[C@H]1CC[C@H](C(C=O)=CO)[C@@H]1C=O
- cis-trans-Iridodial (MNXM735329; chebi:182940), C10H16O2, charge 0, SMILES C[C@H](C=O)[C@H]1CC[C@H](C)[C@H]1C=O

The same reaction in each source database:
- ModelSEED rxn03449 (R05089): Iridodial = Iridotrial
